Organism: Saccharomyces cerevisiae S288C
Location: Membrane; Multi-pass membrane protein
General function: Involved in transmembrane transporter activity
Specific function: Low-affinity glucose transporter

Metabolites
D-Glucose; D-Fructose; hydron; D-Mannose

Gene Ontology
Component: cell part; membrane; membrane part; intrinsic to membrane; integral to membrane
Function: substrate-specific transmembrane transporter activity; transporter activity; transmembrane transporter activity
Process: establishment of localization; transport; transmembrane transport

References
PMID 8417358, PMID 9169867, PMID 14562106, PMID 16847258, PMID 17330950

Protein: Low-affinity glucose transporter HXT3 (HXT3, YDR345C, UniProt P32466)